A compound

Properties
* Formula: C48H76O12
* Exact mass: 844.5337
* Mol weight: 845.1098
* Type: PK
* Organism: Streptomyces halstedii
* Gene: 0-2 hlsA [UP:Q68BG5]; 3-6 hlsB [UP:Q68BG4]; 7-8 hlsC [UP:Q68BG3];

Name of this compound: Halstoctacosanolide A
KEGG compound C15766

Cross-references
* PubChem: 47205092
* ChEBI: 80090
* NIKKAJI: J2.036.433E
